MNXR122430: cyclohexane hydroxylase

Reaction: H(+) (MNXM1) + O2 (MNXM735438) + NADPH (MNXM738702) + cyclohexane (MNXM8474) = cyclohexanol (MNXM3002) + NADP(+) (MNXM5) + H2O (WATER)
Mass and charge balanced.
EC numbers: 1.14.13

The same reaction in each source database:
- MetaCyc RXN-8697 (cyclohexane hydroxylase): H+ + cyclohexane + dioxygen + NADPH => cyclohexanol + H2O + NADP+
- ModelSEED rxn25079 (cyclohexane hydroxylase; RXN-8697.c): NADPH + O2 + H+ + Cyclohexane = H2O + NADP + Hexalin
